MNXR198320: reaction in the MetaNetX namespace

Reaction: thiouracil + H2O = hydrogen sulfide + uracil + H(+)
Mass and charge balanced.
EC numbers: 3.13.1.M4

The same reaction in each source database:
- MetaCyc RXN-19526: 2-sulfanyl-3,4-dihydropyrimidin-4-one + H2O => uracil + hydrogen sulfide
